Category: receptor
Organism: Homo sapiens
Source: GO_Intercell, functional category of intercellular communication

Members (524):
ACKR2, ACKR3, ACKR4, ACVR1B, ACVR2A, ACVRL1, ADA, ADAM15, ADAM9, ADCYAP1R1, ADGRA2, ADGRA3, ADGRE1, ADGRF5, ADGRG2, ADGRG6, ADGRV1, ADRA2B, AGER, AIMP1, AMELX, ANGPTL3, ANO6, ANPEP, ANTXR1, ANTXR2, ANTXRL, ANXA1, ANXA4, ANXA9, APP, ASGR1, ASGR2, ATP6AP2, AXL, BCAM, BMP10, BMPR1A, BMPR2, BTN1A1, BTN2A1, BTN2A2, BTN2A3P, BTN3A1, BTN3A2, BTN3A3, BTNL10P, BTNL3, BTNL8, BTNL9
C17orf99, C3, CASR, CAV3, CCR1, CCR10, CCR2, CCR3, CCR4, CCR5, CCR6, CCR7, CCR8, CCR9, CCRL2, CD109, CD14, CD19, CD2, CD200R1, CD200R1L, CD207, CD209, CD22, CD226, CD24, CD244, CD27, CD28, CD33, CD36, CD38, CD3D, CD3E, CD3G, CD4, CD40, CD40LG, CD44, CD46, CD47, CD5, CD55, CD59, CD6, CD63, CD69, CD74, CD79A, CD79B
CD80, CD86, CD8A, CD8B, CD8B2, CD93, CDH13, CDH17, CDH2, CDH5, CEACAM1, CFC1, CFC1B, CHRNA1, CHRNA4, CHRNB2, CLEC10A, CLEC12B, CLEC14A, CLEC17A, CLEC1B, CLEC2D, CLEC4A, CLEC4C, CLEC4D, CLEC4E, CLEC4F, CLEC4G, CLEC4M, CLEC6A, CLEC7A, CLU, CNTFR, COLEC10, COLEC11, CR1, CRIPTO, CRIPTO3, CRLF1, CRLF2, CSF1R, CSF2RA, CSF2RB, CSF3R, CSPG4, CTLA4, CUBN, CX3CL1, CX3CR1, CXCL10
CXCL12, CXCL9, CXCR1, CXCR2, CXCR3, CXCR4, CXCR5, CXCR6, DCBLD2, DCC, DPP4, DUOX1, DUOX2, ECE1, EGFL7, EGFR, ENPP1, EPHA2, EPHA4, EPHA5, EPHB2, EPO, EPOR, ERMAP, F2R, F3, FAS, FASLG, FCER1A, FCER1G, FCER2, FCGR1A, FCGR1BP, FCGR2A, FCGR2B, FCGR2C, FCGR3A, FCGR3B, FCN1, FCN2, FCN3, FCRL1, FCRL2, FCRL3, FCRL4, FCRL5, FCRL6, FCRLA, FCRLB, FERMT2
FGA, FGB, FGF10, FGF22, FGF8, FGFR2, FGFR3, FGG, FLT3LG, FOLH1, FOLR1, FOLR2, FOLR3, FSHR, FURIN, FZD1, FZD10, FZD3, FZD4, FZD5, FZD6, FZD9, GABRB3, GFRA1, GFRA2, GFRA3, GFRA4, GFRAL, GHR, GHRHR, GHSR, GLRA1, GP1BA, GP6, GPC1, GPC2, GPC3, GPC4, GPC5, GPC6, GPR37, GPRC5B, GPRC6A, GREM1, GRIA1, GRIA2, GRIN1, GRIN2A, GRIN2B, HAVCR2
HHIP, HHLA2, HJV, HLA-DPA1, HLA-DPB1, HLA-E, HMGB1, HRG, HSP90AB1, HTR3B, HYAL2, IGF2R, IGHM, IL11RA, IL12RB1, IL12RB2, IL13RA1, IL13RA2, IL15RA, IL17A, IL17RB, IL17RC, IL18R1, IL18RAP, IL1R1, IL1R2, IL1RAP, IL1RAPL1, IL1RAPL2, IL1RL1, IL1RL2, IL21R, IL23R, IL27, IL2RA, IL2RB, IL2RG, IL31RA, IL3RA, IL4R, IL5RA, IL6R, IL6ST, IL7R, IL9R, INSR, INTU, IRAK1, IRAK4, ITGA1
ITGA10, ITGA11, ITGA2, ITGA2B, ITGA3, ITGA4, ITGA5, ITGA6, ITGA7, ITGA8, ITGA9, ITGAD, ITGAE, ITGAL, ITGAM, ITGAV, ITGAX, ITGB1, ITGB2, ITGB3, ITGB4, ITGB5, ITGB6, ITGB7, ITGB8, ITGBL1, IZUMO1R, KCNB1, KDR, KISS1R, KIT, KLRB1, KLRC1, KLRC2, KLRC3, KLRC4, KLRD1, KLRK1, LAG3, LBP, LDLR, LEPR, LGALS3, LIFR, LILRA5, LILRB1, LILRB2, LILRB4, LPAR1, LPAR2
LRP2, LRP4, LRP6, LRP8, LRRC24, LRRC32, LRRTM1, LTF, LY6G6D, LY75, MBL2, MET, MICB, MIF, MILR1, MOG, MPL, MPZL1, MR1, MRC1, MRGPRX1, MS4A1, MS4A2, MST1R, MYD88, MYH9, NCR2, NDP, NECTIN2, NEO1, NGFR, NLGN1, NLGN3, NOD2, NOTCH1, NOTCH2, NOTCH3, NOTCH4, NPTN, NRDC, NRROS, NTRK1, NTSR1, OSMR, P2RX1, P2RX7, P2RY1, P2RY12, P4HB, PCSK6
PCSK9, PDCD1, PDCD1LG2, PDGFB, PDGFC, PDGFRA, PDIA3, PECAM1, PKD1, PKD1L3, PKHD1, PLA2R1, PLAT, PLAU, PLAUR, PLVAP, PLXNB2, PLXNB3, PRLR, PRNP, PROCR, PSEN1, PTPRC, PTPRJ, PTPRK, PTPRT, PVR, PXDN, RALA, RAMP1, RAMP2, RAMP3, RC3H2, ROBO1, ROBO2, ROBO4, ROR1, RSPO2, RTBDN, RTN4R, RTN4RL1, RTN4RL2, S1PR1, SCARB1, SCUBE1, SDC1, SEMA7A, SEPTIN2, SFRP1, SFRP4
SHH, SIGIRR, SIRPA, SIRPB1, SLAMF1, SLAMF8, SLC1A1, SLC2A4, SLC39A6, SPN, SRPX, STX4, SULF1, SULF2, TACR1, TAS2R16, TEK, TF, TFRC, TGFA, TGFB1, TGFBR1, TGFBR2, TGFBR3, THBD, THBS1, THY1, TIGIT, TIRAP, TLN1, TLR2, TLR3, TLR4, TLR8, TMEM123, TNF, TNFRSF10A, TNFRSF10B, TNFRSF10C, TNFRSF10D, TNFRSF11A, TNFRSF12A, TNFRSF13C, TNFRSF14, TNFRSF18, TNFRSF1A, TNFRSF4, TNFRSF9, TPBG, TREM1
TREML1, TREML2, TREML4, TRGC1, TRGC2, TRPV4, TSHR, TSPAN15, TSPAN32, TSPEAR, TYRO3, ULBP1, ULBP2, UMOD, UNC5C, UNC5D, VASN, VEGFA, WIF1, WNT3A, WNT5A, WNT5B, WNT6, XCR1